Organism: Corynebacterium aurimucosum (strain ATCC 700975 / DSM 44827 / CIP 107346 / CN-1) (Corynebacterium nigricans)

Member: Pup--protein ligase, gene pafA (cauri_1264), UniProt C3PGA3, EC 6.3.1.19
  ATP + [prokaryotic ubiquitin-like protein]-L-glutamate + [protein]-L-lysine = ADP + phosphate + N(6)-([prokaryotic ubiquitin-like protein]-gamma-L-glutamyl)-[protein]-L-lysine.
  Function: Catalyzes the covalent attachment of the prokaryotic ubiquitin-like protein modifier Pup to the proteasomal substrate proteins, thereby targeting them for proteasomal degradation. This tagging system is termed pupylation. The ligation reaction involves the side-chain carboxylate of the C-terminal glutamate of Pup and the side-chain amino group of a substrate lysine.
  Evidence for the pathway: by sequence model

Pathway: protein pupylation (protein modification) in Corynebacterium aurimucosum (strain ATCC 700975 / DSM 44827 / CIP 107346 / CN-1) (Corynebacterium nigricans).
